A drug

## Properties
* Formula: C29H23F6N5O3. H2O
* Exact mass: 621.1811
* Mol weight: 621.53

## Efficacy
* Antimigraine, Calcitonin receptor-like receptor antagonist

## Targets
* CALCRL

## Pathways of the targets
* Neuroactive ligand-receptor interaction (hsa04080)
* Vascular smooth muscle contraction (hsa04270)

## Metabolism
* Enzyme: CYP3A4

## Class
* Metabolizing enzyme substrate
* DG01633  CYP3A/CYP3A4 substrate
* DG02913  CYP3A4 substrate

The drug described above: Atogepant hydrate (JAN)
KEGG drug D13026
Also called: Aquipta (TN)

## Classification
* Anatomical Therapeutic Chemical (ATC) classification > N NERVOUS SYSTEM > N02 ANALGESICS > N02C ANTIMIGRAINE PREPARATIONS > N02CD Calcitonin gene-related peptide (CGRP) antagonists > N02CD07 Atogepant
* Therapeutic category of drugs in Japan > 1  Agents affecting nervous system and sensory organs > 11  Agents affecting central nervous system > 119  Miscellaneous > 1190  Miscellaneous
* Drug groups > Metabolizing enzyme substrate > DG01633  CYP3A/CYP3A4 substrate > DG02913  CYP3A4 substrate > DG03330  Atogepant
* Target-based classification of drugs > G Protein-coupled receptors > Secretin receptor family > Calcitonin > CALCRL
* New drug approvals in Japan [br08318.html] > Drugs with new active ingredients
* New drug approvals in the USA, Europe and Japan [br08328.html] > Approval dates by FDA, EMA and PMDA
* Drug metabolizing enzymes and transporters [br08309.html] > Drug metabolizing enzymes

## Comment
* Therapeutic category: 1190
* ATC code: N02CD07
* Chemical structure group: DG03330
* Product (DG03330): D11313<US> D13026<JP>

## Cross-references
* CAS: 1488325-98-9
* PubChem: 505120115
